FASTKD5: innate immunity interactions
Curated in InnateDB. Organism: Homo sapiens.

- Complex of 17 interactors (physical association). anti tag coimmunoprecipitation, epithelial cell, embryonic kidney cell line, PMID 21903422
- Complex of 28 interactors (physical association). anti tag coimmunoprecipitation, epithelial cell, embryonic kidney cell line, PMID 21903422
- Complex of 6 interactors (physical association). anti tag coimmunoprecipitation, epithelial cell, embryonic kidney cell line, PMID 21903422